A drug

Properties
- Formula: C6493H9975N1711O2022S48
- Exact mass: 145804.6911
- Mol weight: 145895.13
- Type: Peptide Monoclonal antibody
- Sequence: (A chain) QVQLVQSGAE VKKPGASVKV SCKASGYTFT EFGMNWVRQA PGQGLEWMGW INTKTGEATY VEEFKGRVTF TTDTSTSTAY MELRSLRSDD TAVYYCARWD FAYYVEAMDY WGQGTTVTVS SASTKGPSVF PLAPSSKSTS GGTAALGCLV KDYFPEPVTV SWNSGALTSG VHTFPAVLQS SGLYSLSSVV TVPSSSLGTQ TYICNVNHKP SNTKVDKKVE PKSCDKTHTC PPCPAPEAAG GPSVFLFPPK PKDTLMISRT PEVTCVVVDV SHEDPEVKFN WYVDGVEVHN AKTKPREEQY NSTYRVVSVL TVLHQDWLNG KEYKCKVSNK ALGAPIEKTI SKAKGQPREP QVYTLPPCRD ELTKNQVSLW CLVKGFYPSD IAVEWESNGQ PENNYKTTPP VLDSDGSFFL YSKLTVDKSR WQQGNVFSCS VMHEALHNHY TQKSLSLSPG GGGGSGGGGS GGGGSAPASS STKKTQLQLE HLLLDLQMIL NGINNYKNPK LTRMLTAKFA MPKKATELKH LQCLEEELKP LEEVLNGAQS KNFHLRPRDL ISNINVIVLE LKGSETTFMC EYADETATIV EFLNRWITFA QSIISTLT (B chain) QVQLVQSGAE VKKPGASVKV SCKASGYTFT EFGMNWVRQA PGQGLEWMGW INTKTGEATY VEEFKGRVTF TTDTSTSTAY MELRSLRSDD TAVYYCARWD FAYYVEAMDY WGQGTTVTVS SASTKGPSVF PLAPSSKSTS GGTAALGCLV KDYFPEPVTV SWNSGALTSG VHTFPAVLQS SGLYSLSSVV TVPSSSLGTQ TYICNVNHKP SNTKVDKKVE PKSCDKTHTC PPCPAPEAAG GPSVFLFPPK PKDTLMISRT PEVTCVVVDV SHEDPEVKFN WYVDGVEVHN AKTKPREEQY NSTYRVVSVL TVLHQDWLNG KEYKCKVSNK ALGAPIEKTI SKAKGQPREP QVCTLPPSRD ELTKNQVSLS CAVKGFYPSD IAVEWESNGQ PENNYKTTPP VLDSDGSFFL VSKLTVDKSR WQQGNVFSCS VMHEALHNHY TQKSLSLSPG (C chain) DIQMTQSPSS LSASVGDRVT ITCKASAAVG TYVAWYQQKP GKAPKLLIYS ASYRKRGVPS RFSGSGSGTD FTLTISSLQP EDFATYYCHQ YYTYPLFTFG QGTKLEIKRT VAAPSVFIFP PSDEQLKSGT ASVVCLLNNF YPREAKVQWK VDNALQSGNS QESVTEQDSK DSTYSLSSTL TLSKADYEKH KVYACEVTHQ GLSSPVTKSF NRGEC (D chain) DIQMTQSPSS LSASVGDRVT ITCKASAAVG TYVAWYQQKP GKAPKLLIYS ASYRKRGVPS RFSGSGSGTD FTLTISSLQP EDFATYYCHQ YYTYPLFTFG QGTKLEIKRT VAAPSVFIFP PSDEQLKSGT ASVVCLLNNF YPREAKVQWK VDNALQSGNS QESVTEQDSK DSTYSLSSTL TLSKADYEKH KVYACEVTHQ GLSSPVTKSF NRGEC (Disulfide bridge: A22-A96, A148-A204, A224-C215, A230-B230, A233-B233, A265-A325, A371-A429, B22-B96, B148-B204, B224-D215, B265-B325, B371-B429, C23-C88, C135-C195, D23-D88, D135-D195)

Efficacy
- Antineoplastic, Anti-CEA antibody

Targets
- CEACAM

Name of this drug: Cergutuzumab (USAN)
KEGG drug D11110

Classification
- Target-based classification of drugs > Cell surface molecules and ligands > Cell adhesion molecules: Ig superfamiy > CAMs > CEACAM

Comment
- Treatment of cancer

Cross-references
- CAS: 1622305-37-6
- PubChem: 376219034
